Pathway figure: Targeting mTOR in fibrosis
Paper: Radiation-Induced Fibrosis: Mechanisms and Opportunities to Mitigate. Report of an NCI Workshop, September 19, 2016. Deborah E. Citrin, et al. Radiat Res. ;188(1):1-20. PMC5558616, F4

Caption: Targeting mTOR in fibrosis. First generation mTOR inhibitors are effective at targeting the mTORC1 complex, which is implicated in the control of protein and limped synthesis, autophagy, and senescence. mTORC1 inhibition may not suppress the pathway sufficiently in some cases due to compensatory Akt activation. Second generation agents capable of suppressing mTORC1 and mTORC2 more effectively blunt signaling through these pathways.
